Peroxisomal fatty acid beta-oxidation in Phascolarctos cinereus (Koala)

Class: Lipid metabolism

Member: Peroxisomal acyl-coenzyme A oxidase 1, gene ACOX1, UniProt Q8HYL8, EC 1.3.3.6
  a 2,3-saturated acyl-CoA + O2 => a (2E)-enoyl-CoA + H2O2 [RHEA:38959] PMID:12758125
  a 2,3-saturated acyl-CoA + O2 => a (2E)-enoyl-CoA + H2O2 [RHEA:38959] PMID:12758125
  a very-long-chain 2,3-saturated fatty acyl-CoA + O2 => a very-long-chain (2E)-enoyl-CoA + H2O2 [RHEA:78847]
  triacontanoyl-CoA + O2 => (2E)-triacontenoyl-CoA + H2O2 [RHEA:85319]
  octacosanoyl-CoA + O2 => (2E)-octacosenoyl-CoA + H2O2 [RHEA:85323]
  hexacosanoyl-CoA + O2 => (2E)-hexacosenoyl-CoA + H2O2 [RHEA:78631]
  tetracosanoyl-CoA + O2 => (2E)-tetracosenoyl-CoA + H2O2 [RHEA:40319]
  (17Z)-hexacosenoyl-CoA + O2 => (2E,17Z)-hexacosadienoyl-CoA + H2O2 [RHEA:83115]
  (15Z)-tetracosenoyl-CoA + O2 => (2E,15Z)-tetracosadienoyl-CoA + H2O2 [RHEA:83047]
  (6Z,9Z,12Z,15Z,18Z)-tetracosapentaenoyl-CoA + O2 => (2E,6Z,9Z,12Z,15Z,18Z)-tetracosahexaenoyl-CoA + H2O2 [RHEA:39135]
  (6Z,9Z,12Z,15Z,18Z,21Z)-tetracosahexaenoyl-CoA + O2 => (2E,6Z,9Z,12Z,15Z,18Z,21Z)-tetracosaheptaenoyl-CoA + H2O2 [RHEA:39119]
  a long-chain 2,3-saturated fatty acyl-CoA + O2 => a long-chain (2E)-enoyl-CoA + H2O2 [RHEA:78851] PMID:12758125
  docosanoyl-CoA + O2 => (2E)-docosenoyl-CoA + H2O2 [RHEA:78571]
  eicosanoyl-CoA + O2 => (2E)-eicosenoyl-CoA + H2O2 [RHEA:78587]
  octadecanoyl-CoA + O2 => (2E)-octadecenoyl-CoA + H2O2 [RHEA:38971]
  hexadecanoyl-CoA + O2 => (2E)-hexadecenoyl-CoA + H2O2 [RHEA:40167] PMID:12758125
  hexadecanoyl-CoA + O2 => (2E)-hexadecenoyl-CoA + H2O2 [RHEA:40167] PMID:12758125
  tetradecanoyl-CoA + O2 => (2E)-tetradecenoyl-CoA + H2O2 [RHEA:40183]
  (13Z)-docosenoyl-CoA + O2 => (2E,13Z)-docosadienoyl-CoA + H2O2 [RHEA:83059]
  (11Z)-eicosenoyl-CoA + O2 => (2E,11Z)-eicosadienoyl-CoA + H2O2 [RHEA:86155]
  (9Z)-octadecenoyl-CoA + O2 => (2E,9Z)-octadecadienoyl-CoA + H2O2 [RHEA:86167]
  (7Z)-hexadecenoyl-CoA + O2 => (2E,7Z)-hexadecadienoyl-CoA + H2O2 [RHEA:86487]
  (5Z)-tetradecenoyl-CoA + O2 => (2E,5Z)-tetradecadienoyl-CoA + H2O2 [RHEA:86591]
  (11Z)-docosenoyl-CoA(4-) + O2 => (2E,11Z)-docosadienoyl-CoA + H2O2 [RHEA:86107]
  (9Z)-eicosenoyl-CoA + O2 => (2E,9Z)-eicosadienoyl-CoA + H2O2 [RHEA:87099]
  (7Z)-octadecenoyl-CoA + O2 => (2E,7Z)-octadecadienoyl-CoA + H2O2 [RHEA:87103]
  (5Z)-hexadecenoyl-CoA + O2 => (2E,5Z)-hexadecadienoyl-CoA + H2O2 [RHEA:87107]
  (4Z,7Z,10Z,13Z,16Z)-docosapentaenoyl-CoA + O2 => (2E,4Z,7Z,10Z,13Z,16Z)-docosahexaenoyl-CoA + H2O2 [RHEA:84735]
  (4Z,7Z,10Z,13Z,16Z,19Z)-docosahexaenoyl-CoA + O2 => (2E,4Z,7Z,10Z,13Z,16Z,19Z)-docosaheptaenoyl-CoA + H2O2 [RHEA:84211]
  (5Z,8Z,11Z,14Z)-eicosatetraenoyl-CoA + O2 => (2E,5Z,8Z,11Z,14Z)-eicosatetraenoyl-CoA + H2O2 [RHEA:84859]
  (5Z,8Z,11Z,14Z,17Z)-eicosapentaenoyl-CoA + O2 => (2E,5Z,8Z,11Z,14Z,17Z)-eicosahexaenoyl-CoA + H2O2 [RHEA:69643]
  (6Z,9Z,12Z)-octadecatrienoyl-CoA + O2 => (2E,6Z,9Z,12Z)-octadecatetraenoyl-CoA + H2O2 [RHEA:84907]
  (6Z,9Z,12Z,15Z)-octadecatetraenoyl-CoA + O2 => (2E,6Z,9Z,12Z,15Z)-octadecapentaenoyl-CoA + H2O2 [RHEA:84723]
  (4Z,7Z,10Z)-hexadecatrienoyl-CoA + O2 => (2E,4Z,7Z,10Z)-hexadecatetraenoyl-CoA + H2O2 [RHEA:84911]
  (4Z,7Z,10Z,13Z)-hexadecatetraenoyl-CoA + O2 => (2E,4Z,7Z,10Z,13Z)-hexadecapentaenoyl-CoA + H2O2 [RHEA:84727]
  (5Z,8Z,11Z)-tetradecatrienoyl-CoA + O2 => (2E,5Z,8Z,11Z)-tetradecatetraenoyl-CoA + H2O2 [RHEA:84731]
  a medium-chain 2,3-saturated fatty acyl-CoA + O2 => a medium-chain (2E)-enoyl-CoA + H2O2 [RHEA:78855]
  dodecanoyl-CoA + O2 => (2E)-dodecenoyl-CoA + H2O2 [RHEA:40171]
  decanoyl-CoA + O2 => (2E)-decenoyl-CoA + H2O2 [RHEA:40179]
  octanoyl-CoA + O2 => (2E)-octenoyl-CoA + H2O2 [RHEA:40175]
  hexanoyl-CoA + O2 => (2E)-hexenoyl-CoA + H2O2 [RHEA:40311]
  hexadecanedioyl-CoA + O2 => (2E)-hexadecenedioyl-CoA + H2O2 [RHEA:40275]
  glutaryl-CoA + O2 => (2E)-glutaconyl-CoA + H2O2 [RHEA:40315]
  Cofactors: FAD
  Location: Peroxisome
  Evidence for the pathway: curator inference (PMID:12758125)
